Pathway figure: Non-Invasive Imaging of Tumors by Monitoring Autotaxin Activity Using an Enzyme-Activated Near-Infrared Fluorogenic Substrate
Paper: Non-Invasive Imaging of Tumors by Monitoring Autotaxin Activity Using an Enzyme-Activated Near-Infrared Fluorogenic Substrate. Damian Madan, et al. PLoS One. 2013;8(11):e79065. PMC3835791, F1
Automatic matches of the figure's words to Mus musculus gene names (unchecked): oh, Rho, ras

Caption: . The ATX/LPA pathway. ATX cleaves the lipid LPC to generate LPA. LPA binding to GPCRs stimulates several signaling pathways.
